Reaction: 6-O-cis-keto-mycolyl-trehalose 6-phosphate (MNXM10379) + H2O (WATER) = trehalose-cis-keto-mono-mycolate (MNXM7828) + phosphate (MNXM9)
Mass and charge balanced.

The same reaction in each source database:
- MetaCyc: 6-O-cis-keto-mycolyl-trehalose 6-phosphate + H2O => trehalose-cis-keto-mono-mycolate + phosphate
- ModelSEED: H2O + 6-O-cis-keto-mycolyl-trehalose-6-phosphate = Phosphate + trehalose-cis-keto-mono-mycolate

Names: 6-O-cis-keto-mycolyl-trehalose-6-phosphatase; RXN1G-1438.c; RXN1G-1438.e; trehalose-phosphatase
EC numbers: 3.1.3.12 (trehalose-phosphatase)
Source identifiers: MetaCyc RXN1G-1438, ModelSEED rxn26563, ModelSEED rxn38563
MetaNetX MNXR123480
